Organism: Leptospira interrogans serogroup Icterohaemorrhagiae serovar Lai (strain 56601)

Member: Acyl carrier protein, gene acpP (LB_083), UniProt Q8EXX4
  Location: Cytoplasm
  Function: Carrier of the growing fatty acid chain in fatty acid biosynthesis.
  Evidence for the pathway: by sequence model

Pathway: fatty acid biosynthesis (lipid metabolism) in Leptospira interrogans serogroup Icterohaemorrhagiae serovar Lai (strain 56601).
